Reaction: Glutathione-4-Oxonon-2-enal (MNXM163399) + NADPH (MNXM738702) = Glutathione-4-Hydroxynon-2-enal (MNXM167830) + NADP(+) (MNXM5)
Not balanced or not checked.

The same reaction in each source database:
- SABIO-RK: H+ + NADPH + Glutathione-4-Oxonon-2-enal = NADP+ + Glutathione-4-Hydroxynon-2-enal

Names: carbonyl reductase (NADPH)
EC numbers: 1.1.1.184 (carbonyl reductase (NADPH))
Source identifiers: SABIO-RK 6511
MetaNetX MNXR132765
